Pathway: Phospholipid metabolism
Organism: Pan troglodytes (Chimpanzee)

Class: Phospholipid metabolism

Member: Tafazzin, gene TAFAZZIN, UniProt Q6IV84, EC 2.3.1.-
  a 1-acyl-sn-glycero-3-phosphate + a 1,2-diacyl-sn-glycero-3-phospho-(1'-sn-glycerol) <=> 1-acyl-sn-glycero-3-phospho-(1'-sn-glycerol) + a 1,2-diacyl-sn-glycero-3-phosphate [RHEA:67748]
  1-hexadecanoyl-2-(9Z,12Z-octadecadienoyl)-sn-glycero-3-phospho-(1'-sn-glycerol) + 1-(9Z-octadecenoyl)-sn-glycero-3-phosphate <=> 1-(9Z)-octadecenoyl-2-(9Z,12Z)-octadecadienoyl-sn-glycero-3-phosphate + 1-hexadecanoyl-sn-glycero-3-phospho-(1'-sn-glycerol) [RHEA:67752]
  1'-[1,2-diacyl-sn-glycero-3-phospho],3'-[1-acyl-sn-glycero-3-phospho]-glycerol + a 1,2-diacyl-sn-glycero-3-phosphocholine <=> a cardiolipin + a 1-acyl-sn-glycero-3-phosphocholine [RHEA:33731]
  1-hexadecanoyl-2-(9Z,12Z-octadecadienoyl)-sn-glycero-3-phosphocholine + 1-hexadecanoyl-sn-glycero-3-phosphocholine <=> 2-(9Z,12Z-octadecadienoyl)-sn-glycero-3-phosphocholine + 1,2-dihexadecanoyl-sn-glycero-3-phosphocholine [RHEA:68988]
  1,2-di-(9Z-octadecenoyl)-sn-glycero-3-phosphocholine + 1-hexadecanoyl-sn-glycero-3-phosphocholine <=> 1-hexadecanoyl-2-(9Z-octadecenoyl)-sn-glycero-3-phosphocholine + 1-(9Z-octadecenoyl)-sn-glycero-3-phosphocholine [RHEA:43816]
  Location: Mitochondrion outer membrane; Peripheral membrane protein; Intermembrane side. Mitochondrion inner membrane; Peripheral membrane protein; Intermembrane side
  Function: Acyltransferase required to remodel newly synthesized phospholipid cardiolipin (1',3'-bis-[1,2-diacyl-sn-glycero-3-phospho]-glycerol or CL), a key component of the mitochondrial inner membrane, with tissue specific acyl chains necessary for adequate mitochondrial function (By similarity). Its role in cellular physiology is to improve mitochondrial performance (By similarity). CL is critical for the coassembly of lipids and proteins in mitochondrial membranes, for instance, remodeling of the acyl groups of CL in the mitochondrial inner membrane affects the assembly and stability of respiratory chain complex IV and its supercomplex forms (By similarity). Catalyzes the transacylation between phospholipids and lysophospholipids, with the highest rate being between phosphatidylcholine (1,2-diacyl-sn-glycero-3-phosphocholine or PC) and CL. Catalyzes both 1-acyl-sn-glycero-3-phosphocholine (lysophosphatidylcholine or LPC) reacylation and PC-CL transacylation, that means, it exchanges acyl groups between CL and PC by a combination of forward and reverse transacylations. Also catalyzes transacylations between other phospholipids such as phosphatidylethanolamine (1,2-diacyl-sn-glycero-3-phosphoethanolamine or PE) and CL, between PC and PE, and between PC and phosphatidate (1,2-diacyl-sn-glycero-3-phosphate or PA), although at lower rate. Not regiospecific, it transfers acyl groups into any of the sn-1 and sn-2 positions of the monolysocardiolipin (MLCL), which is an important prerequisite for uniformity and symmetry in CL acyl distribution. Cannot transacylate dilysocardiolipin (DLCL), thus, the role of MLCL is limited to that of an acyl acceptor. CoA-independent, it can reshuffle molecular species within a single phospholipid class. Redistributes fatty acids between MLCL, CL, and other lipids, which prolongs the half-life of CL. Its action is completely reversible, which allows for cyclic changes, such as fission and fusion or bending and flattening of the membrane. Hence, by contributing to the flexibility of the lipid composition, it plays an important role in the dynamics of mitochondria membranes. Essential for the final stage of spermatogenesis, spermatid individualization (By similarity). Required for the initiation of mitophagy (By similarity). Required to ensure progression of spermatocytes through meiosis (By similarity).
  Evidence for the pathway: by similarity
